SKAP2: pathway-derived functional interactions
Reactome functional interaction network. Organism: Homo sapiens.

SKAP2 is functionally linked, without direction, to [same complex, shared input] CD47, FYB1, SIRPA.